Glycerol degradation via glycerol kinase pathway in Encephalitozoon cuniculi (strain GB-M1) (Microsporidian parasite)

Class: Polyol metabolism

Sub-pathway: glycerone phosphate from sn-glycerol 3-phosphate (anaerobic route)
Step 1 of 1: Probable glycerol-3-phosphate dehydrogenase, gene ECU10_0870, UniProt Q8SR40, EC 1.1.5.3
  a quinone + sn-glycerol 3-phosphate = dihydroxyacetone phosphate + a quinol [RHEA:18977]
  Cofactors: FAD
  Location: Cytoplasm
